Pathway figure: Illustration of the endogenous RNAi pathway and therapeutic mimics
Paper: Possibilities for RNA Interference in Developing Hepatitis C Virus Therapeutics. Kristi L. Berger, et al. Viruses. 2010 Aug;2(8):1647-1665. PMC3185727, F1
Automatic matches of the figure's words to Homo sapiens gene names (unchecked): DGCR8, DROSHA, AGO2

Caption: Illustration of the endogenous RNAi pathway and therapeutic mimics. Genome-encoded primary microRNAs (pri-miRNAs) are processed by Drosha into pre-miRNAs that are then exported from the nucleus. In the cytosol, Dicer cleaves pre-miRNAs into miRNAs and a single-stranded guide RNA is incorporated into RISC. Depending on sequence homology between the guide strand and the target, RISC either cleaves the mRNA or causes translational repression. The RNAi pathway can be activated by synthetic siRNAs or shRNAs to therapeutically treat metabolic disorders, cancers, or viral infections. shRNAs delivered by viral vectors mimic pre-miRNAs while siRNAs mimic the native miRNA duplexes and are incorporated into RISC. shRNAs must be exported from the nucleus and siRNAs delivered using liposome-based technologies must escape from endosomal compartments before being processed. Accessory proteins involved are DiGeorge syndrome critical region 8 (DGCR8), argonaute 2 (ago2), and HIV-transactivating response RNA-binding protein (TRBP).
